A pathway in Saccharomyces cerevisiae.

Steps of the pathway (the order is not curated; it follows the arrows of the diagram):
1. allantoin + H₂O => allantoate + H⁺ (catalysed by DAL1)
2. allantoate + H₂O => (S)-ureidoglycolate + urea (catalysed by DAL2)
3. (S)-ureidoglycolate => urea + glyoxylate (catalysed by DAL3)
4. urea + (ATP, H₂O, CO₂) => urea-1-carboxylate + (ADP, phosphate, H⁺) (catalysed by DUR1,2 (DUR12))
5. urea-1-carboxylate + (H₂O, H⁺) => NH₃ + CO₂ (catalysed by DUR1,2 (DUR12))

Gene products (4): DUR12, DAL1, DAL3, DAL2

Small molecules: H₂O, urea, urea-1-carboxylate, (S)-ureidoglycolate, ATP, ADP, allantoate, allantoin, phosphate, glyoxylate, CO₂, NH₃, H⁺

Pathway name: Allantoin degradation
Saccharomyces cerevisiae pathway, WikiPathways WP328
Classified as: nitrogen metabolic pathway; classic metabolic pathway

The allantoin degradation pathway, which converts allantoin to ammonia and carbon dioxide, allows S. cerevisiae to use allantoin as a sole nitrogen source. Conversion of allantoin to ammonia is carried out by the DAL1, DAL2, and DAL3 gene products, which work sequentially to generate urea (CITS: [3915539]).  Urea is then degraded to ammonia in a two-step process by the DUR1,2 protein, a multifunctional single enzyme originally thought to be encoded by two tightly-linked genes (hence the name DUR1,2; (CITS: [6105114]).  The allantoin catabolic pathway genes are regulated by a general signal that responds to the availability of readily utilizable nitrogen sources, and also by pathway-specific induction by allantoin or the intermediate allophanate.  These regulatory effects are mediated by cis-acting DNA elements and the trans-acting factors Gln3p, Gat1p, Dal80p, Dal81p, and Dal82p (CITS: [10488154])(CITS: [12062797])(CITS: [10702289])(CITS: [7899074]). 

Source: SGD pathways

References:
- superpathway of allantoin degradation in yeast YeastPathways. URL https://pathway.yeastgenome.org/YEAST/NEW-IMAGE?type=PATHWAY&object=ALLANTOINDEG-PWY
- Wong S et al. (2005) Birth of a metabolic gene cluster in yeast by adaptive gene relocation. Nat Genet. PMID 15951822
- Cooper TG et al. (1980) Structural analysis of the dur loci in S. cerevisiae: two domains of a single multifunctional gene. Genetics. PMID 6105114
- Magasanik B et al. (2002) Nitrogen regulation in Saccharomyces cerevisiae. Gene. PMID 12062797
- Rai R et al. (1999) Overlapping positive and negative GATA factor binding sites mediate inducible DAL7 gene expression in Saccharomyces cerevisiae. J Biol Chem. PMID 10488154
- Scott S et al. (2000) Functional domain mapping and subcellular distribution of Dal82p in Saccharomyces cerevisiae. J Biol Chem. PMID 10702289
- Talibi D et al. (1995) Cis- and trans-acting elements determining induction of the genes of the gamma-aminobutyrate (GABA) utilization pathway in Saccharomyces cerevisiae. Nucleic Acids Res. PMID 7899074
- Yoo HS et al. (1985) Identification of the ureidoglycolate hydrolase gene in the DAL gene cluster of Saccharomyces cerevisiae. Mol Cell Biol. PMID 3915539